KLRC2 (killer cell lectin-like receptor subfamily C, member 2)
Signalling relations curated in SPIKE. Organism: Homo sapiens.

- Interacts with: TYROBP (IP) [PMID 19254476]